EC 1.14.19.1: stearoyl-CoA 9-desaturase (BRENDA) (part 5 of 17)
Reaction: stearoyl-CoA + 2 ferrocytochrome b5 + O2 + 2 H+ = oleoyl-CoA + 2 ferricytochrome b5 + 2 H2O

Inhibitors (-) (continued):
- 3,4-dimethoxy-N-[5-[3-(trifluoromethyl)benzyl]-1,3-thiazol-2-yl]benzamide; Homo sapiens, Mus musculus [Uto 2009a]
- 3,4-dimethyl-N-[5-[3-(trifluoromethyl)benzyl]-1,3-thiazol-2-yl]benzamide; Homo sapiens, Mus musculus [Uto 2009a]
- 3-(1-(4-fluorobenzyl)-5-oxo-1H-1,2,4-triazol-4(5H)-yl)-N-((1-methyl-1H-pyrazol-4-yl)methyl)-1H-pyrazole-5-carboxamide; Homo sapiens, Mus musculus [Sun 2015]
- 3-(1-(4-fluorobenzyl)-5-oxo-1H-1,2,4-triazol-4(5H)-yl)-N-(oxazol-4-ylmethyl)-1H-pyrazole-5-carboxamide; Homo sapiens, Mus musculus [Sun 2015]
- 3-(1-(4-fluorobenzyl)-5-oxo-1H-1,2,4-triazol-4(5H)-yl)-N-(pyridin-2-ylmethyl)-1H-pyrazole-5-carboxamide; Homo sapiens, Mus musculus [Sun 2015]
- 3-(1-(4-fluorobenzyl)-5-oxo-1H-1,2,4-triazol-4(5H)-yl)-N-(pyridin-3-ylmethyl)-1H-pyrazole-5-carboxamide; Homo sapiens, Mus musculus [Sun 2015]
- 3-(1-(4-fluorobenzyl)-5-oxo-1H-1,2,4-triazol-4(5H)-yl)-N-(pyridin-4-ylmethyl)-1H-pyrazole-5-carboxamide; Homo sapiens, Mus musculus [Sun 2015]
- 3-(1-(4-fluorobenzyl)-5-oxo-1H-1,2,4-triazol-4(5H)-yl)-N-methyl-1H-pyrazole-5-carboxamide; Homo sapiens, Mus musculus [Sun 2015]
- 3-(2,2-dihydroxyethoxy)-4-methoxy-N-[5-[3-(trifluoromethyl)benzyl]-1,3-thiazol-2-yl]benzamide; Homo sapiens, Mus musculus [Uto 2009a]
- 3-(2,3-dihydroxypropoxy)-4-methoxy-N-[5-[3-(trifluoromethyl)benzyl]-1,3-thiazol-2-yl]benzamide; Homo sapiens, Mus musculus [Uto 2009a]
- 3-(2-hydroxy-2-methylpropoxy)-4-methoxy-N-[5-[3-(trifluoromethyl)benzyl]-1,3-thiazol-2-yl]benzamide; Homo sapiens, Mus musculus [Uto 2009a]
- 3-(2-hydroxyethoxy)-4-(2-methoxyethoxy)-N-[5-[3-(trifluoromethyl)benzyl]-1,3-thiazol-2-yl]benzamide; Homo sapiens, Mus musculus [Uto 2009b]
- 3-(2-hydroxyethoxy)-4-[(methylsulfonyl)amino]-N-[5-[3-(trifluoromethyl)benzyl]-1,3-thiazol-2-yl]benzamide; Homo sapiens, Mus musculus [Uto 2009b]
- 3-(2-hydroxyethoxy)-4-methoxy-N-(5-[[3-(trifluoromethyl)phenyl]carbonyl]-1,3-thiazol-2-yl)benzamide; Homo sapiens, Mus musculus [Uto 2009b]
- 3-(2-hydroxyethoxy)-4-methoxy-N-[5-(3-trifluoromethylbenzyl)thiazol-2-yl]benzamide (highly potent and orally bioavailable thiazole-based SCD-1 inhibitor); Homo sapiens, Mus musculus [Uto 2009a]
- 3-(2-hydroxyethoxy)-4-methoxy-N-[5-[3-(trifluoromethoxy)benzyl]-1,3-thiazol-2-yl]benzamide; Homo sapiens, Mus musculus [Uto 2009a]
- 3-(2-hydroxyethoxy)-4-methoxy-N-[5-[3-(trifluoromethyl)benzyl]-1,3,4-thiadiazol-2-yl]benzamide; Homo sapiens, Mus musculus [Uto 2009b]
- 3-(2-hydroxyethoxy)-4-methoxy-N-[5-[3-(trifluoromethyl)benzyl]-1,3-thiazol-2-yl]benzamide; Homo sapiens, Mus musculus, Rattus norvegicus [Uto 2009a, Liu 2009]
- 3-(2-hydroxyethoxy)-4-methoxy-N-[5-[3-(trifluoromethyl)benzyl]-1,3-thiazol-2-yl]benzamide (potent and orally efficacious SCD-1 inhibitor); Homo sapiens, Mus musculus [Uto 2009b]
- 3-(2-hydroxyethoxy)-4-methoxy-N-[5-[3-(trifluoromethyl)benzyl]thiophen-2-yl]benzamide; Homo sapiens, Mus musculus [Uto 2009b]
- 3-(2-hydroxyethoxy)-4-methoxy-N-[5-[3-(trifluoromethyl)phenoxy]-1,3-thiazol-2-yl]benzamide; Homo sapiens, Mus musculus [Uto 2009b]
- 3-(2-hydroxyethoxy)-4-methoxy-N-methyl-N-[5-[3-(trifluoromethyl)benzyl]-1,3-thiazol-2-yl]benzamide; Homo sapiens, Mus musculus [Uto 2009b]
- 3-(2-hydroxyethoxy)-4-methoxy-N-{5-[3-(trifluoromethyl)benzyl]-1,3-thiazol-2-yl}benzamide; Homo sapiens, Mus musculus [Uto 2010]
- 3-(2-hydroxyethoxy)-4-morpholin-4-yl-N-[5-[3-(trifluoromethyl)benzyl]-1,3-thiazol-2-yl]benzamide; Homo sapiens, Mus musculus [Uto 2009b]
- 3-(2-hydroxyethoxy)-N-(5-[hydroxy[3-(trifluoromethyl)phenyl]methyl]-1,3-thiazol-2-yl)-4-methoxybenzamide; Homo sapiens, Mus musculus [Uto 2009b]
- 3-(3-benzyl-1,2,4-oxadiazol-5-yl)-6-(4-phenoxypiperidin-1-yl)pyridazine; Homo sapiens, Mus musculus [Liu 2007]
- 3-(3-benzyl-1,2,4-oxadiazol-5-yl)-6-[4-(2-chlorophenoxy)piperidin-1-yl]pyridazine; Homo sapiens, Mus musculus [Liu 2007]
- 3-(3-benzyl-1,2,4-oxadiazol-5-yl)-6-[4-(2-fluorophenoxy)piperidin-1-yl]pyridazine; Homo sapiens, Mus musculus [Liu 2007]
- 3-(3-hydroxypropoxy)-4-methoxy-N-[5-[3-(trifluoromethyl)benzyl]-1,3-thiazol-2-yl]benzamide; Homo sapiens, Mus musculus [Uto 2009a]
- 3-(3-methyl-1,2,4-oxadiazol-5-yl)-6-[4-[2-(phenoxymethyl)phenoxy]piperidin-1-yl]pyridazine; Homo sapiens, Mus musculus [Liu 2007]
- 3-(4-[[2-(trifluoromethyl)phenyl]carbonyl]piperazin-1-yl)pyridazino[3,4-b][1,5]benzoxazepin-5(6H)-one; Homo sapiens, Rattus norvegicus [Liu 2009]
- 3-(4-phenoxypiperidin-1-yl)-6-(5-propyl-1,2,4-oxadiazol-3-yl)pyridazine; Mus musculus [Liu 2007]
- 3-(4-phenoxypiperidin-1-yl)-6-[5-(trifluoromethyl)-1,2,4-oxadiazol-3-yl]pyridazine; Homo sapiens, Mus musculus [Liu 2007]
- 3-(5-[hydroxy[2-(trifluoromethyl)phenyl]methyl]-1H-benzimidazol-2-yl)-N-(1,3-thiazol-2-ylmethyl)benzamide; Rattus norvegicus [Matter 2013]
- 3-(5-benzyl-1,2,4-oxadiazol-3-yl)-6-(4-phenoxypiperidin-1-yl)pyridazine; Homo sapiens, Mus musculus [Liu 2007]
- 3-(5-benzyl-1,3,4-oxadiazol-2-yl)-6-[4-(2-chlorophenoxy)piperidin-1-yl]pyridazine; Homo sapiens, Mus musculus [Liu 2007]
- 3-(5-methyl-1,2,4-oxadiazol-3-yl)-6-(4-phenoxypiperidin-1-yl)pyridazine; Homo sapiens, Mus musculus [Liu 2007]
- 3-(5-methyl-1,3,4-oxadiazol-2-yl)-6-[3-[2-(trifluoromethyl)phenoxy]azetidin-1-yl]pyridazine; Homo sapiens, Rattus norvegicus [Isabel 2011]
- 3-(5-methyl-1,3,4-oxadiazol-2-yl)-6-[3-[3-(trifluoromethyl)phenoxy]azetidin-1-yl]pyridazine; Rattus norvegicus [Isabel 2011]
- 3-(5-methyl-1,3,4-thiadiazol-2-yl)-6-[4-[2-(trifluoromethyl)phenoxy]piperidin-1-yl]pyridazine; Homo sapiens, Rattus norvegicus [Isabel 2011]
- 3-(5-methyl-1,3,4-thiadiazol-2-yl)-6-[4-[2-(trifluoromethyl)phenoxy]piperidin-1-yl]pyridazine (MF-438); Rattus norvegicus [Yang 2014]
- 3-([2-[4-(2,3-difluorophenoxy)piperidin-1-yl]-2-oxoethyl]amino)-N-methylpyrazine-2-carboxamide; Homo sapiens [Zhao 2007]
- 3-([2-[4-(2,5-dichlorophenoxy)piperidin-1-yl]-2-oxoethyl]amino)-N-methylpyrazine-2-carboxamide; Homo sapiens [Zhao 2007]
- 3-([2-[4-(2-bromophenoxy)piperidin-1-yl]-2-oxoethyl]amino)-N-methylpyrazine-2-carboxamide; Homo sapiens [Zhao 2007]
- 3-([2-[4-(2-chloro-3,5-difluorophenoxy)piperidin-1-yl]-2-oxoethyl]amino)-N-methylpyrazine-2-carboxamide; Homo sapiens [Zhao 2007]
- 3-([2-[4-(2-chloro-5-fluorophenoxy)piperidin-1-yl]-2-oxoethyl]amino)-N-methylpyrazine-2-carboxamide; Homo sapiens [Zhao 2007]
- 3-([2-[4-(2-chlorophenoxy)piperidin-1-yl]-2-oxoethyl]amino)-N-(2-hydroxyethyl)pyrazine-2-carboxamide; Homo sapiens [Zhao 2007]
- 3-([2-[4-(2-chlorophenoxy)piperidin-1-yl]-2-oxoethyl]amino)-N-(pyridin-2-ylmethyl)pyrazine-2-carboxamide; Homo sapiens [Zhao 2007]
- 3-([2-[4-(2-chlorophenoxy)piperidin-1-yl]-2-oxoethyl]amino)-N-(pyridin-3-ylmethyl)pyrazine-2-carboxamide; Homo sapiens [Zhao 2007]
- 3-([2-[4-(2-chlorophenoxy)piperidin-1-yl]-2-oxoethyl]amino)-N-(pyridin-4-ylmethyl)pyrazine-2-carboxamide; Homo sapiens [Zhao 2007]
- 3-([2-[4-(2-chlorophenoxy)piperidin-1-yl]-2-oxoethyl]amino)-N-ethylpyrazine-2-carboxamide; Homo sapiens [Zhao 2007]
- 3-([2-[4-(2-chlorophenoxy)piperidin-1-yl]-2-oxoethyl]amino)-N-methylpyrazine-2-carboxamide; Homo sapiens [Zhao 2007]
- 3-([2-[4-(2-chlorophenoxy)piperidin-1-yl]-2-oxoethyl]amino)-N-phenylpyrazine-2-carboxamide; Homo sapiens [Zhao 2007]
- 3-([2-[4-(2-chlorophenoxy)piperidin-1-yl]-2-oxoethyl]amino)pyrazine-2-carbaldehyde; Homo sapiens [Zhao 2007]
- 3-([2-[4-(2-chlorophenoxy)piperidin-1-yl]-2-oxoethyl]amino)pyrazine-2-carbonitrile; Homo sapiens [Zhao 2007]
- 3-([2-[4-(2-chlorophenoxy)piperidin-1-yl]-2-oxoethyl]amino)pyrazine-2-carboxamide; Homo sapiens [Zhao 2007]
- 3-[(2-oxo-2-[4-[2-(trifluoromethyl)phenoxy]piperidin-1-yl]ethyl)amino]-N-(2-phenylethyl)pyridine-2-carboxamide; Homo sapiens [Zhao 2007]
- 3-[(2-oxo-2-[4-[2-(trifluoromethyl)phenoxy]piperidin-1-yl]ethyl)amino]-N-(pyridin-3-ylmethyl)pyridine-2-carboxamide; Homo sapiens [Zhao 2007]
- 3-[(2-oxo-2-[4-[2-(trifluoromethyl)phenoxy]piperidin-1-yl]ethyl)amino]-N-(pyridin-4-ylmethyl)pyridine-2-carboxamide; Homo sapiens [Zhao 2007]
- 3-[(2-oxo-2-[4-[2-(trifluoromethyl)phenoxy]piperidin-1-yl]ethyl)amino]-N-pentylpyridine-2-carboxamide; Homo sapiens [Zhao 2007]
- 3-[(2-oxo-2-[4-[2-(trifluoromethyl)phenoxy]piperidin-1-yl]ethyl)amino]-N-propylpyridine-2-carboxamide; Homo sapiens [Zhao 2007]
- 3-[(2-oxo-2-[4-[2-(trifluoromethyl)phenoxy]piperidin-1-yl]ethyl)amino]pyridine-2-carboxamide; Homo sapiens [Zhao 2007]
- 3-[([4-[2-(acetylamino)ethyl]-2-(4-methoxyphenyl)-3-oxo-3,4-dihydropyrido[2,3-b]pyrazin-6-yl]amino)methyl]benzoic acid; Homo sapiens, Rattus norvegicus [Koltun 2009a]
- 3-[2-(4-methoxyphenyl)-3-oxo-6-[[3-(trifluoromethyl)benzyl]amino]pyrido[2,3-b]pyrazin-4(3H)-yl]-N-methylpropanamide; Homo sapiens, Rattus norvegicus [Koltun 2009a]
- 3-[2-(4-methoxyphenyl)-3-oxo-6-[[3-(trifluoromethyl)benzyl]amino]pyrido[2,3-b]pyrazin-4(3H)-yl]propanamide; Homo sapiens, Rattus norvegicus [Koltun 2009a]
- 3-[2-[(3,4-dichlorophenyl)amino]-6-(4-methoxyphenyl)-7-oxopteridin-8(7H)-yl]propanamide; Homo sapiens, Rattus norvegicus [Koltun 2009a]
- 3-[2-[(3,4-dichlorophenyl)amino]-7-oxo-6-(4-pyridin-3-ylphenyl)pteridin-8(7H)-yl]propanamide; Homo sapiens, Rattus norvegicus [Koltun 2009a]
- 3-[2-[4-(2-bromo-5-fluorophenoxy)piperidin-1-yl]-7-oxo-6,7-dihydro[1,3]thiazolo[4,5-d]pyrimidin-5-yl]propanoic acid; Homo sapiens, Rattus norvegicus [Ramtohul 2011]
- 3-[3-(2,6-dichloro-4-fluorophenoxy)azetidin-1-yl]-6-(5-methyl-1,3,4-oxadiazol-2-yl)pyridazine; Rattus norvegicus [Isabel 2011]
- 3-[3-(2-bromo-4-fluorophenoxy)azetidin-1-yl]-6-(5-methyl-1,3,4-oxadiazol-2-yl)pyridazine; Homo sapiens, Rattus norvegicus [Isabel 2011]
- 3-[3-(2-bromo-5-fluorophenoxy)azetidin-1-yl]-6-(5-methyl-1,3,4-oxadiazol-2-yl)pyridazine; Homo sapiens, Rattus norvegicus [Isabel 2011]
- 3-[3-(2-bromophenoxy)azetidin-1-yl]-6-(5-methyl-1,3,4-oxadiazol-2-yl)pyridazine; Homo sapiens, Rattus norvegicus [Isabel 2011]
- 3-[3-(2-chloro-5-fluorophenoxy)azetidin-1-yl]-6-(5-methyl-1,3,4-oxadiazol-2-yl)pyridazine; Rattus norvegicus [Isabel 2011]
- 3-[3-(2-iodophenoxy)azetidin-1-yl]-6-(5-methyl-1,3,4-oxadiazol-2-yl)pyridazine; Homo sapiens, Rattus norvegicus [Isabel 2011]
- 3-[3-[2-chloro-3-(trifluoromethyl)phenoxy]azetidin-1-yl]-6-(5-methyl-1,3,4-oxadiazol-2-yl)pyridazine; Rattus norvegicus [Isabel 2011]
- 3-[3-oxo-2-pyridin-3-yl-6-[[3-(trifluoromethyl)benzyl]amino]pyrido[2,3-b]pyrazin-4(3H)-yl]propanamide; Homo sapiens, Rattus norvegicus [Koltun 2009a]
- 3-[4-(2-benzylphenoxy)piperidin-1-yl]-6-(3-methyl-1,2,4-oxadiazol-5-yl)pyridazine; Homo sapiens, Mus musculus [Liu 2007]
- 3-[4-(2-chloro-5-fluorophenoxy)piperidin-1-yl]-6-(1H-imidazol-1-yl)pyridazine; Homo sapiens, Mus musculus [Liu 2007, Uto 2010]
- 3-[4-(2-chloro-5-fluorophenoxy)piperidin-1-yl]-6-(2-methyl-1H-imidazol-1-yl)pyridazine; Homo sapiens [Liu 2007]
- 3-[4-(2-chloro-5-fluorophenoxy)piperidin-1-yl]-6-(5-methyl-1,3,4-oxadiazol-2-yl)pyridazine; Homo sapiens, Mus musculus, Rattus norvegicus [Liu 2007, Liu 2009]
- 3-[4-(2-chloro-5-fluorophenoxy)piperidin-1-yl]-6-(5-methyl-4H-1,2,4-triazol-3-yl)pyridazine; Homo sapiens, Mus musculus [Liu 2007]
- 3-[4-(2-chlorophenoxy)piperidin-1-yl]-6-(1H-pyrrol-1-yl)pyridazine; Homo sapiens, Mus musculus [Liu 2007]
- 3-[4-(2-chlorophenoxy)piperidin-1-yl]-6-(1H-tetrazol-5-yl)pyridazine; Mus musculus [Liu 2007]
- 3-[4-(2-chlorophenoxy)piperidin-1-yl]-6-(2-methyl-1H-imidazol-1-yl)pyridazine; Homo sapiens, Mus musculus [Liu 2007]
- 3-[4-(2-chlorophenoxy)piperidin-1-yl]-6-(3,5-dimethyl-1H-pyrazol-1-yl)pyridazine; Homo sapiens, Mus musculus [Liu 2007]
- 3-[4-(2-chlorophenoxy)piperidin-1-yl]-6-(3-methyl-1,2,4-oxadiazol-5-yl)pyridazine; Homo sapiens, Mus musculus [Liu 2007]
- 3-[4-(2-chlorophenoxy)piperidin-1-yl]-6-(5-methyl-1,2,4-oxadiazol-3-yl)pyridazine; Homo sapiens, Mus musculus [Liu 2007]
- 3-[4-(2-chlorophenoxy)piperidin-1-yl]-6-(5-methyl-1,3,4-oxadiazol-2-yl)pyridazine; Homo sapiens [Liu 2007]
- 3-[4-(2-chlorophenoxy)piperidin-1-yl]-6-furan-3-ylpyridazine; Homo sapiens, Mus musculus [Liu 2007]
- 3-[4-(2-chlorophenoxy)piperidin-1-yl]-6-pyridin-3-ylpyridazine; Homo sapiens, Mus musculus [Liu 2007]
- 3-[4-[2-(trifluoromethyl)phenoxy]piperidin-1-yl]-1,2,4-oxadiazole-5-carboxamide; Rattus norvegicus [Ramtohul 2010]
- 3-[4-[2-(trifluoromethyl)phenoxy]piperidin-1-yl]-1,2-oxazole-5-carboxamide; Homo sapiens, Rattus norvegicus [Ramtohul 2010]
- 3-[6-(4'-chlorobiphenyl-4-yl)-7-oxo-2-[[3-(trifluoromethyl)phenyl]amino]pteridin-8(7H)-yl]propanamide; Homo sapiens, Rattus norvegicus [Koltun 2009a]
- 3-[6-(4'-methylbiphenyl-4-yl)-7-oxo-2-[[3-(trifluoromethyl)phenyl]amino]pteridin-8(7H)-yl]propanamide; Homo sapiens, Rattus norvegicus [Koltun 2009a]
- 3-[6-(4-methoxyphenyl)-7-oxo-2-[[3-(trifluoromethyl)phenyl]amino]pteridin-8(7H)-yl]propanamide; Homo sapiens, Rattus norvegicus [Koltun 2009a]
- 3-[6-[(3,4-dichlorobenzyl)amino]-2-(4-methoxyphenyl)-3-oxopyrido[2,3-b]pyrazin-4(3H)-yl]propanamide; Homo sapiens, Rattus norvegicus [Koltun 2009a]
- 3-[7-oxo-6-(4-pyridin-3-ylphenyl)-2-[[3-(trifluoromethyl)phenyl]amino]pteridin-8(7H)-yl]propanamide; Homo sapiens, Rattus norvegicus [Koltun 2009a]
- 3-chloro-N-[2-[4-(2-chlorophenoxy)piperidin-1-yl]-2-oxoethyl]pyrazin-2-amine; Homo sapiens [Zhao 2007]
- 3-hydroxy-N-[2-[3-methyl-2-oxo-7-[[3-(trifluoromethyl)benzyl]amino]quinoxalin-1(2H)-yl]ethyl]propanamide; Homo sapiens, Rattus norvegicus [Koltun 2009c]
- 3-methoxy-4-(2-morpholin-4-ylethoxy)-N-[5-[3-(trifluoromethyl)benzyl]-1,3-thiazol-2-yl]benzamide; Homo sapiens, Mus musculus [Uto 2009a]
- 3-methoxy-N-[5-[3-(trifluoromethyl)benzyl]-1,3-thiazol-2-yl]benzamide; Homo sapiens, Mus musculus [Uto 2009a]
- 4'-[6-(methylsulfonyl)-1H-benzimidazol-2-yl]biphenyl-2-ol; Rattus norvegicus [Powell 2010]
- 4'-[6-(methylsulfonyl)-1H-benzimidazol-2-yl]biphenyl-3-ol; Homo sapiens, Rattus norvegicus [Powell 2010]
- 4'-[6-(methylsulfonyl)-1H-benzimidazol-2-yl]biphenyl-4-ol; Homo sapiens, Rattus norvegicus [Powell 2010]
- 4-(1,2-benzoxazol-3-yl)-N-(4-methyl-1,3-thiazol-2-yl)piperidine-1-carboxamide; Rattus norvegicus [Yang 2013]
- 4-(1H-indol-1-yl)-N-(4-methyl-1,3-thiazol-2-yl)piperidine-1-carboxamide; Rattus norvegicus [Yang 2013]
- 4-(1H-indol-1-yl)-N-[3-(methylcarbamoyl)phenyl]piperidine-1-carboxamide; Rattus norvegicus [Yang 2013]
- 4-(1H-indol-3-yl)-N-[3-(methylcarbamoyl)phenyl]piperidine-1-carboxamide (15% inhibition at 0.001 mM); Rattus norvegicus [Yang 2013]
- 4-(2,3-dihydro-1H-indol-1-yl)-N-(4-methyl-1,3-thiazol-2-yl)piperidine-1-carboxamide; Rattus norvegicus [Yang 2013]
- 4-(2,3-dihydro-1H-indol-1-yl)-N-[3-(methylcarbamoyl)phenyl]piperidine-1-carboxamide; Rattus norvegicus [Yang 2013]
- 4-(2-bromo-5-fluorophenoxy)-1-[5-(5-methyl-1,2,4-oxadiazol-3-yl)-1,3,4-thiadiazol-2-yl]piperidine; Homo sapiens, Rattus norvegicus [Liu 2009]
- 4-(2-bromophenoxy)-N-[3-(methylcarbamoyl)phenyl]piperidine-1-carboxamide; Homo sapiens, Mus musculus [Xin 2008]
- 4-(2-chloro-4-fluorophenoxy)-N-[3-(methylcarbamoyl)phenyl]piperidine-1-carboxamide; Homo sapiens, Mus musculus [Xin 2008]
- 4-(2-chloro-5-fluorophenoxy)-N-[3-(methylcarbamoyl)phenyl]piperidine-1-carboxamide; Homo sapiens, Mus musculus [Xin 2008]
- 4-(2-chloro-6-fluorophenoxy)-N-[3-(methylcarbamoyl)phenyl]piperidine-1-carboxamide; Homo sapiens, Mus musculus [Xin 2008]
- 4-(2-chlorophenoxy)-N-[3-(1H-imidazol-2-yl)phenyl]piperidine-1-carboxamide; Homo sapiens, Mus musculus [Xin 2008]
- 4-(2-chlorophenoxy)-N-[3-(3-methyl-1,2,4-oxadiazol-5-yl)phenyl]piperidine-1-carboxamide; Homo sapiens, Mus musculus [Xin 2008]
- 4-(2-chlorophenoxy)-N-[3-(ethylcarbamoyl)phenyl]piperidine-1-carboxamide; Homo sapiens, Mus musculus [Xin 2008]
- 4-(2-chlorophenoxy)-N-[3-(methylcarbamoyl)phenyl]piperidine-1-carboxamide; Homo sapiens, Mus musculus, Rattus norvegicus [Xin 2008, Koltun 2009a, Liu 2009]
- 4-(2-chlorophenoxy)-N-[3-[(1-methylethyl)carbamoyl]phenyl]piperidine-1-carboxamide; Homo sapiens, Mus musculus [Xin 2008]
- 4-(2-chlorophenoxy)-N-[3-[(methylamino)carbonyl]phenyl]-1-piperidinecarboxamide (i.e. A939 or A939572, an SCD1 inhibitor, causes significantly delayed tumor growth, which is reversed by L-cycloserine, an inhibitor of ceramide biosynthesis. A939 can significantly inhibit LOVO cell proliferation, which can be dose-dependently reversed by oleic acid, but not by palmitic acid); Homo sapiens [Chen 2016]
- 4-(2-chlorophenoxy)-N-phenylpiperidine-1-carboxamide; Homo sapiens, Mus musculus [Xin 2008]
- 4-(2-fluorophenoxy)-N-[3-(methylcarbamoyl)phenyl]piperidine-1-carboxamide; Homo sapiens, Mus musculus [Xin 2008]
- 4-(2-hydroxyethoxy)-3-methoxy-N-[5-[3-(trifluoromethyl)benzyl]-1,3-thiazol-2-yl]benzamide; Homo sapiens, Mus musculus [Uto 2009a]
- 4-(2-methoxyphenoxy)-N-[3-(methylcarbamoyl)phenyl]piperidine-1-carboxamide; Homo sapiens, Mus musculus [Xin 2008]
- 4-(3,4-dihydroquinolin-1(2H)-yl)-N-(4-methyl-1,3-thiazol-2-yl)piperidine-1-carboxamide; Rattus norvegicus [Yang 2013]
- 4-(3-chlorophenoxy)-N-[3-(methylcarbamoyl)phenyl]piperidine-1-carboxamide; Homo sapiens, Mus musculus [Xin 2008]
- 4-(6-fluoro-2,3-dihydro-1H-indol-1-yl)-N-(4,5,6,7-tetrahydro-1,3-benzothiazol-2-yl)piperidine-1-carboxamide; Rattus norvegicus [Yang 2013]
- 4-(6-fluoro-2,3-dihydro-1H-indol-1-yl)-N-(4,5,6,7-tetrahydro[1,3]thiazolo[5,4-c]pyridin-2-yl)piperidine-1-carboxamide; Rattus norvegicus [Yang 2013]
- 4-(6-fluoro-2,3-dihydro-1H-indol-1-yl)-N-(4-methyl-1,3-thiazol-2-yl)piperidine-1-carboxamide; Rattus norvegicus [Yang 2013, Yang 2014]
- 4-(6-fluoro-2,3-dihydro-1H-indol-1-yl)-N-(4-oxo-4,5,6,7-tetrahydropyrazolo[1,5-a]pyrazin-2-yl)piperidine-1-carboxamide; Rattus norvegicus [Yang 2013]
- 4-(6-fluoro-2,3-dihydro-1H-indol-1-yl)-N-(5-methyl-1,3-thiazol-2-yl)piperidine-1-carboxamide; Rattus norvegicus [Yang 2013]
- 4-(6-fluoro-2,3-dihydro-1H-indol-1-yl)-N-(6-hydroxy-4,5,6,7-tetrahydro-1,3-benzothiazol-2-yl)piperidine-1-carboxamide; Rattus norvegicus [Yang 2013]
- 4-(6-fluoro-2,3-dihydro-1H-indol-1-yl)-N-[4-(2-hydroxyethyl)-1,3-thiazol-2-yl]piperidine-1-carboxamide; Rattus norvegicus [Yang 2013]
- 4-(6-fluoro-2,3-dihydro-1H-indol-1-yl)-N-[4-(hydroxymethyl)-1,3-thiazol-2-yl]piperidine-1-carboxamide; Rattus norvegicus [Yang 2013]
- 4-(6-fluoro-2,3-dihydro-1H-indol-1-yl)-N-[4-(methylcarbamoyl)-1,3-thiazol-2-yl]piperidine-1-carboxamide (20% inhibition at 0.001 mM); Rattus norvegicus [Yang 2013]
- 4-(6-fluoro-2,3-dihydro-1H-indol-1-yl)-N-[5-(2-hydroxyethyl)-1,3-thiazol-2-yl]piperidine-1-carboxamide; Rattus norvegicus [Yang 2013]
- 4-(6-fluoro-2,3-dihydro-1H-indol-1-yl)-N-[5-(hydroxyacetyl)-4,5,6,7-tetrahydro[1,3]thiazolo[5,4-c]pyridin-2-yl]piperidine-1-carboxamide; Rattus norvegicus [Yang 2013]
- 4-(6-fluoro-2,3-dihydro-1H-indol-1-yl)-N-[5-(hydroxymethyl)-1,3-thiazol-2-yl]piperidine-1-carboxamide; Rattus norvegicus [Yang 2013]
- 4-(6-fluoro-2,3-dihydro-1H-indol-1-yl)-N-[5-(methylcarbamoyl)-1,3-thiazol-2-yl]piperidine-1-carboxamide; Rattus norvegicus [Yang 2013]
- 4-([6-[4-(2-fluorophenoxy)piperidin-1-yl]pyridazin-3-yl]ethynyl)phenol; Homo sapiens, Rattus norvegicus [Liu 2009]
- 4-(acetylamino)-3-(2-hydroxyethoxy)-N-[5-[3-(trifluoromethyl)benzyl]-1,3-thiazol-2-yl]benzamide; Homo sapiens, Mus musculus [Uto 2009b]
- 4-(diethylamino)-3-(2-hydroxyethoxy)-N-[5-[3-(trifluoromethyl)benzyl]-1,3-thiazol-2-yl]benzamide; Homo sapiens, Mus musculus [Uto 2009b]
- 4-(dimethylamino)-3-(2-hydroxyethoxy)-N-[5-[3-(trifluoromethyl)benzyl]-1,3-thiazol-2-yl]benzamide; Homo sapiens, Mus musculus [Uto 2009b]
- 4-(ethylamino)-3-(2-hydroxyethoxy)-N-[5-[3-(trifluoromethyl)benzyl]-1,3-thiazol-2-yl]benzamide; Homo sapiens, Mus musculus [Uto 2009b, Uto 2010]
- 4-[(7-oxo-2-[4-[2-(trifluoromethyl)phenoxy]piperidin-1-yl]-5,6,7,7a-tetrahydro[1,3]thiazolo[4,5-d]pyrimidin-5-yl)methoxy]benzoic acid; Homo sapiens, Rattus norvegicus [Liu 2009]
- 4-[2-(dimethylamino)ethoxy]-3-(2-hydroxyethoxy)-N-[5-[3-(trifluoromethyl)benzyl]-1,3-thiazol-2-yl]benzamide; Homo sapiens, Mus musculus [Uto 2009b]
- 4-[6-[4-(6-fluoro-2,3-dihydro-1H-indol-1-yl)piperidin-1-yl]pyridazin-3-yl]benzoic acid; Rattus norvegicus [Yang 2014]
- 4-ethoxy-3-(2-hydroxyethoxy)-N-[5-[3-(trifluoromethyl)benzyl]-1,3-thiazol-2-yl]benzamide; Homo sapiens, Mus musculus [Uto 2009b]
- 4-ethylamino-3-(2-hydroxyethoxy)-N-[5-(3-trifluoromethylbenzyl)thiazol-2-yl]benzamide; Homo sapiens, Mus musculus [Uto 2009b]
- 4-fluoro-1-[1-[6-(1-methyl-1H-pyrazol-4-yl)pyridazin-3-yl]piperidin-4-yl]-2,3-dihydro-1H-indole; Rattus norvegicus [Yang 2014]
- 4-methoxy-N-[5-[3-(trifluoromethyl)benzyl]-1,3-thiazol-2-yl]benzamide; Homo sapiens, Mus musculus [Uto 2009a]
- 4-methyl-2-(5-oxo-1-((5-(trifluoromethyl)furan-2-yl)methyl)-1H-1,2,4-triazol-4(5H)-yl)-N-(pyridin-3-ylmethyl)thiazole-5-carboxamide; Homo sapiens, Mus musculus [Sun 2015]
- 4-methyl-2-(5-oxo-1-(4,4,4-trifluorobutyl)-1H-1,2,4-triazol-4(5H)-yl)-N-(pyridin-3-ylmethyl)thiazole-5-carboxamide; Homo sapiens, Mus musculus [Sun 2015]
- 4-methyl-2-(5-oxo-1-(4-(trifluoromethyl)benzyl)-1H-1,2,4-triazol-4(5H)-yl)-N-(pyridin-2-ylmethyl)thiazole-5-carboxamide; Homo sapiens, Mus musculus [Sun 2015]
- 4-methyl-2-(5-oxo-1-(4-(trifluoromethyl)benzyl)-1H-1,2,4-triazol-4(5H)-yl)-N-(pyridin-3-ylmethyl)thiazole-5-carboxamide; Homo sapiens, Mus musculus [Sun 2015]
- 4-methyl-2-[2-oxo-3-[4-(trifluoromethyl)benzyl]-2,3-dihydro-1H-imidazol-1-yl]-N-(pyridin-3-ylmethyl)-1,3-thiazole-5-carboxamide; Homo sapiens, Rattus norvegicus [Liu 2009]
- 4-oxo-N-(4-hydroxyphenyl)retinamide; Homo sapiens [Poliakov 2017]
- 5,5-dimethyl-1-pyrroline-N-oxide; Gallus gallus [Sreekrishna 1980]
- 5-(4-(2-bromo-5-fluorophenoxy)piperidin-1-yl)thiazolo[5,4-d]pyrimidin-2-amine; Homo sapiens [Lyn 2014]
- 5-(hydroxymethyl)-2-[4-[2-(trifluoromethyl)phenoxy]piperidin-1-yl][1,3]thiazolo[4,5-d]pyrimidin-7(6H)-one; Homo sapiens, Rattus norvegicus [Liu 2009, Ramtohul 2011]
- 5-[4-(2-bromo-5-fluorophenoxy)piperidin-1-yl]-1H-imidazo[4,5-b]pyrazine; Homo sapiens, Rattus norvegicus [Ramtohul 2011]
- 5-[4-(2-bromo-5-fluorophenoxy)piperidin-1-yl][1,3]thiazolo[4,5-b]pyrazin-2-amine; Homo sapiens, Rattus norvegicus [Ramtohul 2011]
- 5-[4-[2-(trifluoromethyl)phenoxy]piperidin-1-yl]-1,3,4-oxadiazole-2-carboxamide; Homo sapiens, Rattus norvegicus [Ramtohul 2010]
- 5-[4-[2-(trifluoromethyl)phenoxy]piperidin-1-yl]-1,3,4-thiadiazole-2-carboxamide; Homo sapiens, Rattus norvegicus [Ramtohul 2010]
- 5-[4-[2-(trifluoromethyl)phenoxy]piperidin-1-yl]-1H-1,2,4-triazole-3-carboxamide; Homo sapiens, Rattus norvegicus [Ramtohul 2010]
- 5-[6-[4-(6-fluoro-2,3-dihydro-1H-indol-1-yl)piperidin-1-yl]pyridazin-3-yl]-N,N-dimethylpyridin-2-amine; Rattus norvegicus [Yang 2014]
- 5-[6-[4-(6-fluoro-2,3-dihydro-1H-indol-1-yl)piperidin-1-yl]pyridazin-3-yl]-N-methylpyridine-2-carboxamide; Rattus norvegicus [Yang 2014]
- 5-chloro-1-[1-[6-(1-methyl-1H-pyrazol-4-yl)pyridazin-3-yl]piperidin-4-yl]-2,3-dihydro-1H-indole; Rattus norvegicus [Yang 2014]
- 5-fluoro-1-[1-[6-(1-methyl-1H-pyrazol-4-yl)pyridazin-3-yl]piperidin-4-yl]-2,3-dihydro-1H-indole; Rattus norvegicus [Yang 2014]
- 5-fluoro-3-[1-[6-(1-methyl-1H-pyrazol-4-yl)pyridazin-3-yl]piperidin-4-yl]-1,2-benzoxazole; Rattus norvegicus [Yang 2014]
- 5-methyl-2-[4-[2-(trifluoromethyl)phenoxy]piperidin-1-yl][1,3]thiazolo[4,5-d]pyrimidin-7(6H)-one; Homo sapiens, Rattus norvegicus [Ramtohul 2011]
- 5-methyl-2-[4-[2-(trifluoromethyl)phenoxy]piperidin-1-yl][1,3]thiazolo[4,5-d]pyrimidine; Homo sapiens, Rattus norvegicus [Ramtohul 2011]
- 6'-[4-[2-(trifluoromethyl)phenoxy]piperidin-1-yl]-2,3'-bipyridine-5-carboxylic acid; Homo sapiens, Rattus norvegicus [Liu 2009]
- 6-(3,4-dihydro-1'H-spiro[chromene-2,4'-piperidin]-1'-yl)-N-(2-hydroxy-2-phenylethyl)pyridazine-3-carboxamide; Homo sapiens, Rattus norvegicus [Liu 2009]
- 6-(3-bromobenzyl)-5,7-dimethyl-N-(tetrahydrofuran-2-ylmethyl)pyrazolo[1,5-a]pyrimidine-3-carboxamide; Homo sapiens, Rattus norvegicus [Liu 2009]
- 6-(4-[[2-(trifluoromethyl)phenyl]carbonyl]piperazin-1-yl)pyridazine-3-carboxamide; Rattus norvegicus [Li 2009a]
- 6-(4-[[2-(trifluoromethyl)phenyl]carbonyl]piperazin-1-yl)pyridazine-3-carboxylic acid; Rattus norvegicus [Li 2009a]
- 6-(5-[4-[2-(trifluoromethyl)phenoxy]piperidin-1-yl]-1,3,4-thiadiazol-2-yl)pyridine-3-carboxylic acid; Homo sapiens, Rattus norvegicus [Liu 2009]
- 6-(cyclopropylsulfonyl)-2-(2'-fluorobiphenyl-4-yl)-1H-benzimidazole; Rattus norvegicus [Powell 2010]
- 6-(ethylsulfonyl)-2-(2'-fluorobiphenyl-4-yl)-1H-benzimidazole; Homo sapiens, Rattus norvegicus [Powell 2010]
- 6-(methylsulfonyl)-2-(2-phenylpyrimidin-5-yl)-1H-benzimidazole; Rattus norvegicus [Powell 2010]
- 6-(methylsulfonyl)-2-[4-(3-methylthiophen-2-yl)phenyl]-1H-benzimidazole; Rattus norvegicus [Powell 2010]
- 6-(methylsulfonyl)-2-[4-(pyridin-2-yl)phenyl]-1H-benzimidazole; Homo sapiens, Rattus norvegicus [Powell 2010]
- 6-(methylsulfonyl)-2-[4-(pyridin-3-yl)phenyl]-1H-benzimidazole; Rattus norvegicus [Powell 2010]
- 6-(methylsulfonyl)-2-[4-(pyridin-4-yl)phenyl]-1H-benzimidazole; Homo sapiens, Rattus norvegicus [Powell 2010]
- 6-(methylsulfonyl)-2-[4-(thiophen-2-yl)phenyl]-1H-benzimidazole; Homo sapiens, Rattus norvegicus [Powell 2010]
- 6-(methylsulfonyl)-2-[4-(thiophen-3-yl)phenyl]-1H-benzimidazole; Rattus norvegicus [Powell 2010]
- 6-[(3,4-dichlorobenzyl)amino]-4-(4-oxopentyl)-2-pyridin-3-ylpyrido[2,3-b]pyrazin-3(4H)-one; Homo sapiens, Rattus norvegicus [Koltun 2009a]
- 6-[(3-chloro-4-fluorobenzyl)amino]-4-(4-oxopentyl)-2-pyridin-3-ylpyrido[2,3-b]pyrazin-3(4H)-one; Homo sapiens, Rattus norvegicus [Koltun 2009a]
- 6-[3-[2-(trifluoromethyl)phenoxy]azetidin-1-yl]pyridazine-3-carbohydrazide; Homo sapiens, Rattus norvegicus [Koltun 2009a]
- 6-[3-[2-(trifluoromethyl)phenoxy]azetidin-1-yl]pyridazine-3-carboxamide; Homo sapiens, Rattus norvegicus [Liu 2009]
- 6-[4-(2-bromo-5-fluorophenoxy)piperidin-1-yl]-9H-purine; Homo sapiens, Rattus norvegicus [Ramtohul 2011]
- 6-[4-[(2-bromo-5-methoxyphenyl)carbonyl]piperazin-1-yl]-N-(3-phenylpropyl)pyridine-3-carboxamide; Homo sapiens, Rattus norvegicus [Liu 2009]
- 6-[4-[(4-fluorophenyl)carbonyl]piperidin-1-yl]-N-(2-hydroxy-2-phenylethyl)pyridazine-3-carboxamide; Homo sapiens, Mus musculus [Uto 2010]
- 6-[4-[2-(trifluoromethyl)phenoxy]piperidin-1-yl]-9H-purin-2-amine; Homo sapiens, Rattus norvegicus [Liu 2009]
- 6-[4-[2-(trifluoromethyl)phenoxy]piperidin-1-yl]-9H-purine; Homo sapiens, Rattus norvegicus [Ramtohul 2011]
- 6-[5-chloro-2-(trifluoromethyl)benzyl]-N-hexyl-5,6,7,8-tetrahydro-1,6-naphthyridine-2-carboxamide; Homo sapiens, Rattus norvegicus [Liu 2009]
- 6-chloro-1-[1-[6-(1-methyl-1H-pyrazol-4-yl)pyridazin-3-yl]piperidin-4-yl]-2,3-dihydro-1H-indole; Rattus norvegicus [Yang 2014]
- 6-fluoro-1-(1-[6-[4-(trifluoromethyl)phenyl]pyridazin-3-yl]piperidin-4-yl)-2,3-dihydro-1H-indole; Rattus norvegicus [Yang 2014]
- 6-fluoro-1-(1-[6-[6-(trifluoromethyl)pyridin-3-yl]pyridazin-3-yl]piperidin-4-yl)-2,3-dihydro-1H-indole; Rattus norvegicus [Yang 2014]
- 6-fluoro-1-[1-[6-(1-methyl-1H-pyrazol-4-yl)pyridazin-3-yl]piperidin-4-yl]-1H-indazole; Rattus norvegicus [Yang 2014]
- 6-fluoro-1-[1-[6-(1-methyl-1H-pyrazol-4-yl)pyridazin-3-yl]piperidin-4-yl]-1H-indole; Rattus norvegicus [Yang 2014]
- 6-fluoro-1-[1-[6-(1-methyl-1H-pyrazol-4-yl)pyridazin-3-yl]piperidin-4-yl]-2,3-dihydro-1H-indole; Rattus norvegicus [Yang 2014]
- 6-fluoro-1-[1-[6-(1-propyl-1H-pyrazol-4-yl)pyridazin-3-yl]piperidin-4-yl]-2,3-dihydro-1H-indole; Rattus norvegicus [Yang 2014]
- 6-fluoro-1-[1-[6-(3-methyl-1,2,4-thiadiazol-5-yl)pyridazin-3-yl]piperidin-4-yl]-2,3-dihydro-1H-indole; Rattus norvegicus [Yang 2014]
- 6-fluoro-1-[1-[6-(4-fluorophenyl)pyridazin-3-yl]piperidin-4-yl]-2,3-dihydro-1H-indole; Rattus norvegicus [Yang 2014]
- 6-fluoro-1-[1-[6-(4-methyl-1,3-thiazol-2-yl)pyridazin-3-yl]piperidin-4-yl]-2,3-dihydro-1H-indole; Rattus norvegicus [Yang 2014]
- 6-fluoro-1-[1-[6-(4-methyl-1H-imidazol-1-yl)pyridazin-3-yl]piperidin-4-yl]-2,3-dihydro-1H-indole; Rattus norvegicus [Yang 2014]
- 6-fluoro-1-[1-[6-(4-methyl-1H-pyrazol-1-yl)pyridazin-3-yl]piperidin-4-yl]-2,3-dihydro-1H-indole; Rattus norvegicus [Yang 2014]
- 6-fluoro-1-[1-[6-(4-methylphenyl)pyridazin-3-yl]piperidin-4-yl]-2,3-dihydro-1H-indole; Rattus norvegicus [Yang 2014]
- 6-fluoro-1-[1-[6-(5-methyl-1,3-thiazol-2-yl)pyridazin-3-yl]piperidin-4-yl]-2,3-dihydro-1H-indole; Rattus norvegicus [Yang 2014]
- 6-fluoro-1-[1-[6-(5-methylthiophen-2-yl)pyridazin-3-yl]piperidin-4-yl]-2,3-dihydro-1H-indole; Rattus norvegicus [Yang 2014]
- 6-fluoro-1-[1-[6-(6-methoxypyridin-3-yl)pyridazin-3-yl]piperidin-4-yl]-2,3-dihydro-1H-indole; Rattus norvegicus [Yang 2014]
- 6-fluoro-1-[1-[6-(6-methylpyridin-3-yl)pyridazin-3-yl]piperidin-4-yl]-2,3-dihydro-1H-indole; Rattus norvegicus [Yang 2014]
- 6-methoxy-1-[1-[6-(1-methyl-1H-pyrazol-4-yl)pyridazin-3-yl]piperidin-4-yl]-2,3-dihydro-1H-indole; Rattus norvegicus [Yang 2014]
- 6-methoxy-N-[5-[3-(trifluoromethyl)benzyl]-1,3-thiazol-2-yl]naphthalene-2-carboxamide; Homo sapiens, Mus musculus [Uto 2009a]
- 6-methyl-1-[1-[6-(1-methyl-1H-pyrazol-4-yl)pyridazin-3-yl]piperidin-4-yl]-2,3-dihydro-1H-indole; Rattus norvegicus [Yang 2014]
- 6-tert-butyl-2-(2'-fluorobiphenyl-4-yl)-1H-benzimidazole; Homo sapiens, Rattus norvegicus [Powell 2010]
- 7-[(3-chlorobenzyl)amino]-1-(4-oxopentyl)-3-(3-pyridin-4-ylphenyl)pyrido[3,4-b]pyrazin-2(1H)-one; Homo sapiens, Rattus norvegicus [Koltun 2009a]
- 7-[(3-chlorobenzyl)amino]-3-(4-methoxyphenyl)-1-(4-oxopentyl)pyrido[3,4-b]pyrazin-2(1H)-one; Homo sapiens, Rattus norvegicus [Koltun 2009a]
- 7-[(3-chlorobenzyl)amino]-3-(4-methylphenyl)-1-(4-oxopentyl)pyrido[3,4-b]pyrazin-2(1H)-one; Homo sapiens, Rattus norvegicus [Koltun 2009a]
- 8-(2-octylcyclopropenyl)octanoic acid; Rattus norvegicus [Su 2010]
- 8-(trifluoromethyl)-2,5,21,24,25-pentaazatetracyclo[21.2.2.2-2,5.1-7,11]triaconta-1(25),7(28),8,10,23,26-hexaene-6,22-dione; Homo sapiens, Rattus norvegicus [Liu 2009]
- 8-[4-[2-(trifluoromethyl)phenoxy]piperidin-1-yl]-9H-purin-6-amine; Homo sapiens, Rattus norvegicus [Ramtohul 2011]
- [(5-methyl-2-[4-[2-(trifluoromethyl)phenoxy]piperidin-1-yl]-5,7a-dihydro[1,3]thiazolo[4,5-d]pyrimidin-7-yl)oxy]acetic acid; Homo sapiens, Rattus norvegicus [Liu 2009]
- [2-([[4-([[2-(2-cyclopentylethyl)phenyl]amino]methyl)phenyl]carbonyl]amino)-1,3-thiazol-4-yl]acetic acid; Rattus norvegicus [Liu 2009]
- [2-([[4-([[2-(2-cyclopentylethyl)phenyl]amino]methyl)phenyl]carbonyl]amino)-1,3-thiazol-4-yl]acetic acid (99% inhibition at 0.01 mM); Homo sapiens [Liu 2009]
- [2-([[4-([[2-(trifluoromethyl)phenyl]amino]methyl)piperidin-1-yl]carbonyl]amino)-1,3-thiazol-4-yl]acetic acid; Rattus norvegicus [Liu 2009]
- [2-([[4-([[2-(trifluoromethyl)phenyl]amino]methyl)piperidin-1-yl]carbonyl]amino)-1,3-thiazol-4-yl]acetic acid (complete inhibition at 0.01 mM); Homo sapiens [Liu 2009]
- [2-(biphenyl-4-yl)-1H-benzimidazol-5-yl](phenyl)methanone; Rattus norvegicus [Matter 2013]
- [2-[4-(benzyloxy)phenyl]-1H-benzimidazol-5-yl](phenyl)methanone; Rattus norvegicus [Matter 2013]

References:
[Sreekrishna 1980] Sreekrishna, K.; Joshi, V.C. Inhibition of the microsomal stearoyl coenyme A desaturation by divalent copper and its chelates (1980), Biochim. Biophys. Acta, 619, 267-273.
[Zhao 2007] Zhao, H.; Serby, M.D.; Smith, H.T.; Cao, N.; Suhar, T.S.; Surowy, T.K.; Camp, H.S.; Collins, C.A.; Sham, H.L.; Liu, G. Discovery of 1-(4-phenoxypiperidin-1-yl)-2-arylaminoethanone stearoyl-CoA desaturase 1 inhibitors (2007), Bioorg. Med. Chem. Lett., 17, 3388-3391.
[Xin 2008] Xin, Z.; Zhao, H.; Serby, M.D.; Liu, B.; Liu, M.; Szczepankiewicz, B.G.; Nelson, L.T.; Smith, H.T.; Suhar, T.S.; Janis, R.S.; Cao, N.; Camp, H.S.; Collins, C.A.; Sham, H.L.; Surowy, T.K.; Liu, G. Discovery of piperidine-aryl urea-based stearoyl-CoA desaturase 1 inhibitors (2008), Bioorg. Med. Chem. Lett., 18, 4298-4302.
[Liu 2007] Liu, G.; Lynch, J.K.; Freeman, J.; Liu, B.; Xin, Z.; Zhao, H.; Serby, M.D.; Kym, P.R.; Suhar, T.S.; Smith, H.T.; Cao, N.; Yang, R.; Janis, R.S.; Krauser, J.A.; Cepa, S.P.; Beno, D.W.; Sham, H.L.; Collins, C.A.; Surowy, T.K.; Camp, H.S. Discovery of potent, selective, orally bioavailable stearoyl-CoA desaturase 1 inhibitors (2007), J. Med. Chem., 50, 3086-3100.
[Koltun 2009a] Koltun, D.O.; Parkhill, E.Q.; Vasilevich, N.I.; Glushkov, A.I.; Zilbershtein, T.M.; Ivanov, A.V.; Cole, A.G.; Henderson, I.; Zautke, N.A.; Brunn, S.A.; Mollova, N.; Leung, K.; Chisholm, J.W.; Zablocki, J. Novel, potent, selective, and metabolically stable stearoyl-CoA desaturase (SCD) inhibitors (2009), Bioorg. Med. Chem. Lett., 19, 2048-2052.
[Koltun 2009c] Koltun, D.O.; Zilbershtein, T.M.; Migulin, V.A.; Vasilevich, N.I.; Parkhill, E.Q.; Glushkov, A.I.; McGregor, M.J.; Brunn, S.A.; Chu, N.; Hao, J.; Mollova, N.; Leung, K.; Chisholm, J.W.; Zablocki, J. Potent, orally bioavailable, liver-selective stearoyl-CoA desaturase (SCD) inhibitors (2009), Bioorg. Med. Chem. Lett., 19, 4070-4074.
[Uto 2009a] Uto, Y.; Ogata, T.; Harada, J.; Kiyotsuka, Y.; Ueno, Y.; Miyazawa, Y.; Kurata, H.; Deguchi, T.; Watanabe, N.; Takagi, T.; Wakimoto, S.; Okuyama, R.; Abe, M.; Kurikawa, N.; Kawamura, S.; Yamato, M.; Osumi, J. Novel and potent inhibitors of stearoyl-CoA desaturase-1. Part I: Discovery of 3-(2-hydroxyethoxy)-4-methoxy-N-[5-(3-trifluoromethylbenzyl)thiazol-2-yl]benzamide (2009), Bioorg. Med. Chem. Lett., 19, 4151-4158.
[Uto 2009b] Uto, Y.; Ogata, T.; Kiyotsuka, Y.; Miyazawa, Y.; Ueno, Y.; Kurata, H.; Deguchi, T.; Yamada, M.; Watanabe, N.; Takagi, T.; Wakimoto, S.; Okuyama, R.; Konishi, M.; Kurikawa, N.; Kono, K.; Osumi, J. Novel and potent inhibitors of stearoyl-CoA desaturase-1. Part II: Identification of 4-ethylamino-3-(2-hydroxyethoxy)-N-[5-(3-trifluoromethylbenzyl)thiazol-2-yl]benzamide and its biological evaluation (2009), Bioorg. Med. Chem. Lett., 19, 4159-4166.
[Li 2009a] Li, C.S.; Belair, L.; Guay, J.; Murgasva, R.; Sturkenboom, W.; Ramtohul, Y.K.; Zhang, L.; Huang, Z. Thiazole analog as stearoyl-CoA desaturase 1 inhibitor (2009), Bioorg. Med. Chem. Lett., 19, 5214-5217.
[Uto 2010] Uto, Y.; Ogata, T.; Kiyotsuka, Y.; Ueno, Y.; Miyazawa, Y.; Kurata, H.; Deguchi, T.; Watanabe, N.; Konishi, M.; Okuyama, R.; Kurikawa, N.; Takagi, T.; Wakimoto, S.; Ohsumi, J. Novel benzoylpiperidine-based stearoyl-CoA desaturase-1 inhibitors: Identification of 6-[4-(2-methylbenzoyl)piperidin-1-yl]pyridazine-3-carboxylic acid (2-hydroxy-2-pyridin-3-ylethyl)amide and its plasma triglyceride-lowering effects in Zucker fatty rats (2010), Bioorg. Med. Chem. Lett., 20, 341-345.
[Liu 2009] Liu, G. Stearoyl-CoA desaturase inhibitors: update on patented compounds (2009), Expert Opin. Ther. Pat., 19, 1169-1191.
[Ramtohul 2010] Ramtohul, Y.K.; Black, C.; Chan, C.C.; Crane, S.; Guay, J.; Guiral, S.; Huang, Z.; Oballa, R.; Xu, L.J.; Zhang, L.; Li, C.S. SAR and optimization of thiazole analogs as potent stearoyl-CoA desaturase inhibitors (2010), Bioorg. Med. Chem. Lett., 20, 1593-1597.
[Powell 2010] Powell, D.A.; Ramtohul, Y.; Lebrun, M.E.; Oballa, R.; Bhat, S.; Falgueyret, J.P.; Guiral, S.; Huang, Z.; Skorey, K.; Tawa, P.; Zhang, L. 2-Aryl benzimidazoles: human SCD1-specific stearoyl coenzyme-A desaturase inhibitors (2010), Bioorg. Med. Chem. Lett., 20, 6366-6369.
[Isabel 2011] Isabel, E.; Powell, D.A.; Black, W.C.; Chan, C.C.; Crane, S.; Gordon, R.; Guay, J.; Guiral, S.; Huang, Z.; Robichaud, J.; Skorey, K.; Tawa, P.; Xu, L.; Zhang, L.; Oballa, R. Biological activity and preclinical efficacy of azetidinyl pyridazines as potent systemically-distributed stearoyl-CoA desaturase inhibitors (2011), Bioorg. Med. Chem. Lett., 21, 479-483.
[Su 2010] Su, C.; Gullberg, H.; Simko, H.; Luthman, M.; Edlund, P.O.; Lundbaeck, T. A novel assay of cellular stearoyl-CoA desaturase activity of primary rat hepatocytes by HPLC (2010), J. Chromatogr. B, 878, 2427-2432.
[Ramtohul 2011] Ramtohul, Y.K.; Powell, D.; Leclerc, J.P.; Leger, S.; Oballa, R.; Black, C.; Isabel, E.; Li, C.S.; Crane, S.; Robichaud, J.; Guay, J.; Guiral, S.; Zhang, L.; Huang, Z. Bicyclic heteroaryl inhibitors of stearoyl-CoA desaturase: from systemic to liver-targeting inhibitors (2011), Bioorg. Med. Chem. Lett., 21, 5692-5696.
[Matter 2013] Matter, H.; Zoller, G.; Herling, A.W.; Sanchez-Arias, J.A.; Philippo, C.; Namane, C.; Kohlmann, M.; Pfenninger, A.; Voss, M.D. Benzimidazole-carboxamides as potent and bioavailable stearoyl-CoA desaturase (SCD1) inhibitors from ligand-based virtual screening and chemical optimization (2013), Bioorg. Med. Chem. Lett., 23, 1817-1822.
[Yang 2013] Yang, S.M.; Tang, Y.; Zhang, R.; Lu, H.; Kuo, G.H.; Gaul, M.D.; Li, Y.; Ho, G.; Conway, J.G.; Liang, Y.; Lenhard, J.M.; Demarest, K.T.; Murray, W.V. 4-Bicyclic heteroaryl-piperidine derivatives as potent, orally bioavailable stearoyl-CoA desaturase-1 (SCD1) inhibitors. Part 1: urea-based analogs (2013), Bioorg. Med. Chem. Lett., 23, 6773-6776.
[Yang 2014] Yang, S.M.; Tang, Y.; Rano, T.; Lu, H.; Kuo, G.H.; Gaul, M.D.; Li, Y.; Ho, G.; Lang, W.; Conway, J.G.; Liang, Y.; Lenhard, J.M.; Demarest, K.T.; Murray, W.V. 4-Bicyclic heteroaryl-piperidine derivatives as potent, orally bioavailable stearoyl-CoA desaturase-1 (SCD1) inhibitors: Part 2. Pyridazine-based analogs (2014), Bioorg. Med. Chem. Lett., 24, 1437-1441.
[Sun 2015] Sun, S.; Zhang, Z.; Pokrovskaia, N.; Chowdhury, S.; Jia, Q.; Chang, E.; Khakh, K.; Kwan, R.; McLaren, D.G.; Radomski, C.C.; Ratkay, L.G.; Fu, J.; Dales, N.A.; Winther, M.D. Discovery of triazolone derivatives as novel, potent stearoyl-CoA desaturase-1 (SCD1) inhibitors (2015), Bioorg. Med. Chem., 23, 455-465 .
[Poliakov 2017] Poliakov, E.; Samuel, W.; Duncan, T.; Gutierrez, D.B.; Mata, N.L.; Redmond, T.M. Inhibitory effects of fenretinide metabolites N-[4-methoxyphenyl]retinamide (MPR) and 4-oxo-N-(4-hydroxyphenyl)retinamide (3-keto-HPR) on fenretinide molecular targets beta-carotene oxygenase 1, stearoyl-CoA desaturase 1 and dihydroceramide DELTA4-desaturase 1 (2017), PLoS ONE, 12, e0176487 .
[Lyn 2014] Lyn, R.K.; Singaravelu, R.; Kargman, S.; OHara, S.; Chan, H.; Oballa, R.; Huang, Z.; Jones, D.M.; Ridsdale, A.; Russell, R.S.; Partridge, A.W.; Pezacki, J.P. Stearoyl-CoA desaturase inhibition blocks formation of hepatitis C virus-induced specialized membranes (2014), Sci. Rep., 4, 4549 .
[Chen 2016] Chen, L.; Ren, J.; Yang, L.; Li, Y.; Fu, J.; Li, Y.; Tian, Y.; Qiu, F.; Liu, Z.; Qiu, Y. Stearoyl-CoA desaturase-1 mediated cell apoptosis in colorectal cancer by promoting ceramide synthesis (2016), Sci. Rep., 6, 19665 .